Pathway: L-valine biosynthesis
Organism: Marinomonas sp. (strain MWYL1)

Class: Amino-acid biosynthesis

Sub-pathway: L-valine from pyruvate
Step 2 of 4: Ketol-acid reductoisomerase (NADP(+)), gene ilvC (Mmwyl1_3846), UniProt A6W216, EC 1.1.1.86
  (2R)-2,3-dihydroxy-3-methylbutanoate + NADP(+) = (2S)-2-acetolactate + NADPH + H(+) [RHEA:22068]
  (2R,3R)-2,3-dihydroxy-3-methylpentanoate + NADP(+) = (S)-2-ethyl-2-hydroxy-3-oxobutanoate + NADPH + H(+) [RHEA:13493]
  Cofactors: Mg(2+)
  Function: Involved in the biosynthesis of branched-chain amino acids (BCAA). Catalyzes an alkyl-migration followed by a ketol-acid reduction of (S)-2-acetolactate (S2AL) to yield (R)-2,3-dihydroxy-isovalerate. In the isomerase reaction, S2AL is rearranged via a Mg-dependent methyl migration to produce 3-hydroxy-3-methyl-2-ketobutyrate (HMKB). In the reductase reaction, this 2-ketoacid undergoes a metal-dependent reduction by NADPH to yield (R)-2,3-dihydroxy-isovalerate.
  Evidence for the pathway: by sequence model
Step 3 of 4: Dihydroxy-acid dehydratase, gene ilvD (Mmwyl1_3737), UniProt A6W1Q9, EC 4.2.1.9
  (2R)-2,3-dihydroxy-3-methylbutanoate => 3-methyl-2-oxobutanoate + H2O [RHEA:24809]
  (2R,3R)-2,3-dihydroxy-3-methylpentanoate => (S)-3-methyl-2-oxopentanoate + H2O [RHEA:27694]
  Cofactors: [2Fe-2S] cluster, Mg(2+)
  Evidence for the pathway: by sequence model
